Opposing effects of gut- and brain-derived serotonin on bone remodeling
Multi-omics reveals circadian regulation of bone homeostasis by gut microbiota metabolites: mechanisms and chronotherapeutic implications. Mingdong Liu, et al. Front Immunol. 2026 May 28;16(NA). PMC13260651, F4

Opposing effects of gut- and brain-derived serotonin on bone remodeling. Tryptophan metabolism produces serotonin in two distinct compartments with opposing effects on bone. Gut-derived serotonin (95% of total) acts on osteoblasts via the 5-HT1B receptor, inhibiting bone formation by suppressing cAMP signaling. In contrast, brain-derived serotonin signals through hypothalamic 5-HT2C receptors to promote bone formation and reduce resorption. This duality explains the bone loss associated with drugs that increase peripheral serotonin (e.g., SSRIs), highlighting the gut-derived pathway as a therapeutic target

Automatic matches of the figure's words to Homo sapiens gene names (unchecked): CAMP
